Olfr829 (MGI:MGI:3030663)
GO-CAM causal activity model. Organism: Mus musculus.

Annotated activities:
- Or7g17 acts causally upstream of or within sensory perception of smell [sequence alignment: PMID 14611657]
- Or7g17 acts causally upstream of or within G protein-coupled receptor signaling pathway [sequence alignment: PMID 14611657]
- Or7g17 has olfactory receptor activity [sequence alignment: PMID 14611657]
Other statements:
- Or7g17 (located in membrane) [sequence alignment: PMID 14611657]